Organism: Homo sapiens

Regulation collected from pathway and interaction resources:
- E2F4 (Transcription factor E2F4) regulates transcription of [this gene product] [HTRIdb; PMID 17531812]

Intercellular roles and location: transmembrane, transmembrane predicted

Target: SPATA31D1
Identifier: Q6ZQQ2
Protein name: Spermatogenesis-associated protein 31D1